Relations of Homo sapiens SNORD113-6 in Comparative Toxicogenomics Database, through Pathway Commons

SNORD113-6 is affected by benzo[a]pyrene [PMID 27901495]; methylisothiazolinone [PMID 31629900]; valproic acid [PMID 29154799].